One subsystem of iECABU_c1320, a genome-scale metabolic model of Escherichia coli ABU 83972: 3 reactions and 3 genes.

1. O-acetyl-L-serine sulfhydrylase, EC 2.5.1.47
   O-Acetyl-L-serine + Thiosulfate -> Acetate + S-Sulfo-L-cysteine  (cytosol)
   Genes: cysM [ECABU_c27410]

2. Glutathione peridoxase, EC 1.11.1.9
   2 Reduced glutathione + Hydrogen peroxide -> Oxidized glutathione + 2 H2O  (cytosol)
   Genes: btuE [ECABU_c19650]

3. Agmatine/putrescine antiporter (periplasm)
   Agmatine [periplasm] + Putrescine [cytosol] <-> Agmatine [cytosol] + Putrescine [periplasm]
   Genes: pheP [ECABU_c06250]

Genes: cysM, btuE, pheP

Subsystem: Exchange